Reaction: ATP <-> ATP (SABIO-RK)

Arabidopsis thaliana: enzyme, BT1 (Q9SUV1). Source: Characterization of the Arabidopsis Brittle1 transport protein and impact of reduced activity on plant metabolism (PMID 18564385).
  ATP => ATP
Arabidopsis thaliana:
  ATP => ATP; rate law Michaelis-Menten; recombinant; pH 7, 30 °C; Vmax 4.972e-10 mol s^-1 g^-1, concentration(ATP) 0 to 0.00025 M, concentration(CCCP) 0.0001 M, Km(ATP) 0.00017 M
  ATP => ATP; rate law Michaelis-Menten; recombinant; pH 7, 30 °C; concentration(ATP) 0 to 0.00025 M, Km(ATP) 4.7e-05 M, Vmax 1.972e-10 mol s^-1 g^-1
  ATP => ATP; rate law Michaelis-Menten; pH 7.6, 22 °C; concentration(ATP) 0 to 5e-05 M, Km(ATP) 5e-07 M
Zea mays: enzyme. Source: ADP-glucose drives starch synthesis in isolated maize endosperm amyloplasts: characterization of starch synthesis and transport properties across the amyloplast envelope (PMID 9182710).
  ATP => ATP; tissue endosperm; rate law Michaelis-Menten; pH 7.5, 30 °C; concentration(ATP) 0 to 0.00025 M, Km(ATP) 4.08e-05 M